KerV (kerV, PA1814)

Organism: Pseudomonas aeruginosa PAO1
Location: Unknown
General function: metabolic process
Specific function: methyltransferase activity